Pathway figure: Protein-protein interaction network and SPIA analysis of the 28 up-regulated genes related to positive regulation of cell proliferation and 21 down- regulated genes related to negative control of cell proliferation
Paper: The periodontal pathogen Porphyromonas gingivalis changes the gene expression in vascular smooth muscle cells involving the TGFbeta/Notch signalling pathway and increased cell proliferation. Boxi Zhang, et al. BMC Genomics. 2013;14:770-770. PMC3827841, Figure 3
Possible Homo sapiens genes, matched automatically to the figure's text: BDKRB2, HBEGF, SOD2, AGT, CTTNBP2, ADM, TNFSF4, TNFRSF8, TGFBR3, IL34, TGFB1, PML, ATF3, PDGFA, KLF4, TGFBR1, FGFR3, ADA, NGFR, EFNB1, FGF1, IGF2, BDNF, BMP2, SCG2, HEY2, TBX2, SOX4, COL18A1, ADAMTS1, PRKCA, SPHK1, TGM2, NOTCH4

Caption: The protein-protein interaction network and SPIA analysis of the 28 up-regulated genes related to positive regulation of cell proliferation and 21 down- regulated genes related to negative control of cell proliferation. The network (A) was mapped using STRING, and the confidence parameter was set as 0.15. Lines between proteins stand for possible interactions, and are color-coded based on the type of interaction. In SPIA analysis (B), X-axis indicates probability to observe differentially expressed genes on the pathway; y-axis refers to the probability to observe perturbation of genes within pathways. Each number refers to a KEGG pathway ID. Pathways above the blue line are significant at 5% after FDR correction; those above the red lines are significant at 5% after Bonferroni correction. 49 genes were analyzed by SPIA analysis. The Notch pathway is shown as a yellow dot and TGF-beta pathway is shown as a green dot.
